PEF1: innate immunity interactions
Curated in InnateDB. Organism: Homo sapiens.

PEF1 interacts with KLHL12 (physical association). pull down, epithelial cell, embryonic kidney cell line, PMID 16189514